Pathway figure: GATA2 Mediates Thyrotropin-Releasing Hormone-Induced Transcriptional Activation of the Thyrotropin B Gene
Paper: GATA2 Mediates Thyrotropin-Releasing Hormone-Induced Transcriptional Activation of the Thyrotropin β Gene. Kenji Ohba, et al. PLoS One. 2011;6(4):e18667. PMC3077393, F8
Text mining of the figure suggests these Homo sapiens genes: TRH, PRL, GATA2, TSHB

Caption: (A) GATA2 plays a pivotal role in both TRH-induced activation as well as T3/TR-dependent inhibition. Unlike the PRL gene, transactivation of the TSHβ gene is independent of the MAPK pathway. Pit1 competes the binding of SR binding protein and protects the function of GATA2 from inhibition and also binds to Pit1-US to cooperate with GATA2s to recruit a coactivator, CBP/p300. PIC, pre-initiation complex. Pol II, RNA polymerase II. (B) Roles of GATA2, Pit1 and TR in hypo- and hyper-thyroidism. Co-expression of GATA2 and Pit1 determines thyrotroph differentiation. With support by Pit1, GATA2 maintains the basal transcription of the TSHβ gene and mediates TRH/TRH-R1 signaling in hypothyroidism while unliganded TR alone is not a transcriptional activator. Inhibition by T3/TR is dominant over the activation by GATA2 even in the presence of TRH signaling.
